Reaction: 5-Phospho-alpha-D-ribose 1-diphosphate + N6-(delta2-Isopentenyl)-adenine <-> Diphosphate + N6-(delta2-Isopentenyl)-adenosine 5'-monophosphate (SABIO-RK)

Triticum aestivum: adenine phosphoribosyltransferase (EC 2.4.2.7), APT1 (Q43199). Source: Metabolism of cytokinin: phosphoribosylation of cytokinin bases by adenine phosphoribosyltransferase from wheat germ (PMID 7092211).
  - N6-(delta2-Isopentenyl)-adenine + 5-Phospho-alpha-D-ribose 1-diphosphate => Diphosphate + N6-(delta2-Isopentenyl)-adenosine 5'-monophosphate; tissue germ; cofactor Mg2+; rate law Michaelis-Menten; pH 7.5, 37 °C; Vmax 0.0005667 mol s^-1 g^-1, Km(N6-(delta2-Isopentenyl)-adenine) 0.00013 M, concentration(Mg2+) 0.005 M, concentration(5-Phospho-alpha-D-ribose 1-diphosphate) 0.0006 M, concentration(N6-(delta2-Isopentenyl)-adenine) 1e-07 to 0.0001 M, Vmax/Km(N6-(delta2-Isopentenyl)-adenine) 0.004333 l g^-1 s^-1, concentration(unknown compound) 0.09 to 0.35 mg/ml